MNXR159287: 2-lysophosphatidylcholine O-acyl transferase (14:0/20:3(8Z,11Z,14Z))

Reaction: 1-14:0-2-lysophosphatidylcholine (MNXM1091648) + (8Z,11Z,14Z)-eicosatrienoyl-CoA (MNXM1104037) = Phosphatidylcholine(14:0/20:3(8Z,11Z,14Z)) (MNXM1093712) + CoA (MNXM727276)
Not balanced or not checked.

The same reaction in each source database:
- BiGG LPCAT_MYRS_DGLA_sn2_c (2-lysophosphatidylcholine O-acyl transferase (14:0/20:3(8Z,11Z,14Z))): Coenzyme A + Phosphatidylcholine(14:0/20:3(8Z,11Z,14Z)) = Dihomo-gamma-linolenyl coenzyme A + 1-14:0-2-lysophosphatidylcholine
